Reaction: H2O + Succinyl-Arg-Arg-Asp-Ile-Lys-Ala-Ser-Glu-Pro-Pro-NH2 <-> Ser-Glu-Pro-Pro-NH2 + Succinyl-Arg-Arg-Asp-Ile-Lys-Ala- (SABIO-RK)

Human herpesvirus 6: Serine endopeptidases (EC 3.4.21).
  H2O + Succinyl-Arg-Arg-Asp-Ile-Lys-Ala-Ser-Glu-Pro-Pro-NH2 => Succinyl-Arg-Arg-Asp-Ile-Lys-Ala- + Ser-Glu-Pro-Pro-NH2; recombinant; pH 8.5, 21 °C; kcat/Km(Succinyl-Arg-Arg-Asp-Ile-Lys-Ala-Ser-Glu-Pro-Pro-NH2) 5 M^-1 s^-1, Km(Succinyl-Arg-Arg-Asp-Ile-Lys-Ala-Ser-Glu-Pro-Pro-NH2) 0.0018 M, kcat 0.008333 s^-1